Organisms with evidence: Aspergillus niger, Pseudomonas putida O1, Pseudomonas putida ORC, Roccella tinctoria
Source: MetaCyc
The source copy stores no step order; order and directions below are inferred from shared metabolites.

Reaction steps:
1. orcinol + oxygen + NADH + H+ => 2,3,5-trihydroxytoluene + H2O + NAD+ (EC 1.14.13.6)
   enzyme: orcinol 2-monooxygenase, gene not recorded (protein orcinol hydroxylase); cofactors: FAD
2. 2,3,5-trihydroxytoluene + oxygen => 2,4,6-trioxoheptanoate + H+ (EC 1.13.11.M3)
   enzyme: 2,3,5-trihydroxytoluene-1,2-oxygenase, gene not recorded
3. 2,4,6-trioxoheptanoate + H2O => acetylpyruvate + acetate + H+ (EC 3.7.1.M3)
   no enzyme is linked to this step in the database
4. acetylpyruvate + H2O => pyruvate + acetate + H+ (EC 3.7.1.6)
   enzyme: acetylpyruvate hydrolase, gene not recorded; activated by Mg2+, Mn2+, Co2+, Zn2+, Ca2+; inhibited by oxalate (competitive), pyruvate (competitive), Cu2+, oxaloacetate (competitive)

This is the pathway orcinol degradation

Identifier: P342-PWY
Synonyms: orcinol metabolism
Pathway class: Aromatic Compound Degradation
Expected taxonomic range: Fungi; Pseudomonadota
References: PMID 1254564, 942589, 1126936, 1280, 3742332, 16361520

Summary:
Orcinol is a natural phenolic organic compound that occurs in many species of lichens, such as Roccella tinctoria. It is also a precursor of the phenolic methyl ether 3,5-dimethoxytoluene, the major scent compound of many rose varieties [PMID 16361520]. Orcinol is also used in the production of the reddish-brown dye orcein and as a reagent in some chemical tests for pentoses, such as Bial's Test.

Two Pseudomonas putida strains, Pseudomonas putida O1 and Pseudomonas putida ORC, are capable of growing with orcinol as the sole source of carbon [PMID 1126936, 1280, 942589, 1254564].

1,3-dihydroxy-derivatives of benzenoid are widespread products of plant and microbial metabolism [PMID 1254564]. 2,3,5-trihydroxytoluene can be rapidly and nonenzymatically oxidized to a quinone [PMID 1126936].

Degradation of orcinol has also been demonstrated in the fungus Aspergillus niger, although the exact pathway is not known [PMID 3742332].
